ZNF136 (Homo sapiens): relations recorded in Comparative Toxicogenomics Database
Gene-to-gene relations here were derived automatically, often by joining two papers through a shared chemical. They need not mean that one gene acts on the other.

ZNF136 has its state changed by AQP7 [PMID 11972053, 32406909]; AQP9 [PMID 11972053, 19341753, 32406909]; AS3MT [PMID 28537708, 32406909]; CTSL [PMID 23968587, 32406909]; GSTO1 [PMID 16930657, 32406909]; PNP [PMID 12928150, 19248796, 32406909]; SLCO1B1 [PMID 16479312, 32406909].
ZNF136 is affected by 4,4'-sulfonyldiphenol [PMID 31601247]; N(alpha)-methyl-L-tryptophan [PMID 31054353]; acrylamide [PMID 32763439]; aflatoxin B1 [PMID 27153756]; aflatoxin M1 [PMID 30928695]; arsenite(3-) [PMID 32406909]; benzo[a]pyrene [PMID 27901495]; butanal [PMID 26079696]; cisplatin [PMID 27392435]; copper(II) sulfate [PMID 19549813]; cyclosporin A [PMID 25562108]; ethyl methanesulfonate [PMID 23649840]; fonofos [PMID 22847954]; leflunomide [PMID 28988120]; methyl methanesulfonate [PMID 23649840]; nickel atom [PMID 23195993]; parathion [PMID 22847954]; perfluorohexanesulfonic acid [PMID 25812627]; perfluorononanoic acid [PMID 25812627]; perfluorooctane-1-sulfonic acid [PMID 25812627]; perfluorooctanoic acid [PMID 25812627]; propanal [PMID 26079696]; prothioconazole [PMID 35048155]; silicon dioxide [PMID 25351596]; sodium arsenite [PMID 34032870].
ZNF136 is affected by sunitinib [PMID 31533062]; terbufos [PMID 22847954]; valproic acid [PMID 23179753, 25979313, 28001369]; volatile organic compound [PMID 20823639].
ZNF136 is in a complex with G3BP1.